Simplified EGFR signaling pathway
A HYBRID THREE-SCALE MODEL OF TUMOR GROWTH. H. L. Rocha, et al. Math Models Methods Appl Sci. ;28(1):61-93. PMC5773147, F8

Schematic illustration of a simplified version of the EGFR signaling pathway, in which only the key molecules included in the model are displayed. The EGF binds to the cell surface EGFR, triggering a biochemical cascade involving key signaling molecules: enzyme PLCγ and protein quinases PKC, Raf, MEK and ERK. The black, grey and dashed arrows indicate the signaling pathway, the cross-talk junctions with other pathways and the biological regulatory response, respectively.

Possible Homo sapiens genes, matched automatically to the figure's text: MAP2K1, PRKCB, PLCG1, PRKCA, BRAF, RAF1, MAP2K2, PRKD3, PRKCG, PRKCI, PRKCD, PRKCE, PRKCQ, PRKCZ, MAPK1, MAPK3, PLCG2, ARAF, EGF, PRKCH, EGFR
